A compound

[Properties]
  Formula: C14H10O8
  Exact mass: 306.0376
  Mol weight: 306.22

[Reactions]
  Quercetin + Oxygen <=> this compound + CO (R02156, EC 1.13.11.24)

This compound is 2-Protocatechoylphloroglucinolcarboxylate.
KEGG compound C04524
Also called: 2-(3,4-Dihydroxybenzoyloxy)-4,6-dihydroxybenzoate

[Cross-references]
  PubChem: 7135
  NIKKAJI: J1.179.476I
